OptFlux repository model iFF708: One carbon pool by folate
Organism: an organism that the file does not name
9 reactions.

- 5,10-methylenetetrahydrofolate + NAD(+) => 5,10-methenyltetrahydrofolate + NADH in the cytosol. Methylenetetrahydrofolate dehydrogenase [NAD+], no gene assigned.
- 5,10-methenyltetrahydrofolate <=> 10-formyltetrahydrofolate in the cytosol. Methenyltetrahydrofolate cyclohydrolase, no gene assigned.
- 5,10-methylenetetrahydrofolate + NADP(+) <=> NADPH + 5,10-methenyltetrahydrofolate in the cytosol. Methylenetetrahydrofolate dehydrogenase, no gene assigned.
- formate + ATP + tetrahydrofolate => ADP + phosphate + 10-formyltetrahydrofolate in the mitochondria. Formyltetrahydrofolate synthetase, no gene assigned.
- 5,10-methenyltetrahydrofolate <=> 10-formyltetrahydrofolate in the mitochondria. Methenyltetrahydrofolate cyclohydrolase, no gene assigned.
- formate + ATP + tetrahydrofolate => ADP + phosphate + 10-formyltetrahydrofolate in the cytosol. Formyltetrahydrofolate synthetase, no gene assigned.
- NADPH + 5,10-methylenetetrahydrofolate => NADP(+) + 5-methyltetrahydrofolate in the mitochondria. Methylenetetrahydrofolate reductase 1, no gene assigned.
- NADP(+) + 5,10-methylenetetrahydrofolate <=> NADPH + 5,10-methenyltetrahydrofolate in the mitochondria. Methylenetetrahydrofolate dehydrogenase, no gene assigned.
- NADPH + 5,10-methylenetetrahydrofolate => NADP(+) + 5-methyltetrahydrofolate in the mitochondria. Methylenetetrahydrofolate reductase 2, no gene assigned.